A drug

[Properties]
Formula: C24H31NO3
Exact mass: 381.2304
Mol weight: 381.51

[Efficacy]
Antidepressant, Serotonin-noradrenaline reuptake inhibitor (SNRI)

[Targets]
SLC6A4 (HTT)
SLC6A2 (NAT1)

[Pathways of the targets]
Synaptic vesicle cycle (hsa04721)
Serotonergic synapse (hsa04726)

Name of this drug: Toludesvenlafaxine (USAN/INN)
KEGG drug D11940

[Classification]
Target-based classification of drugs > Transporters > Solute carrier family > SLC6 > SLC6A2 (NAT1)
Target-based classification of drugs > Transporters > Solute carrier family > SLC6 > SLC6A4 (HTT)

[Comment]
Treatment of depression
Chemical structure group: DG03141

[Cross-references]
CAS: 916918-80-4
PubChem: 497620353
